Organism: Homo sapiens
Source: CollecTRI
Content: signed transcription factor to target gene interactions collected from curated and text-mined resources

Activated targets (12):
- COL10A1 (collagen type X alpha 1 chain): GEREDB; PMID 18682398
- ENPP1 (ectonucleotide pyrophosphatase/phosphodiesterase 1): NTNU curated, TFactS; PMID 20803545
- IBSP (integrin binding sialoprotein): ExTRI, NTNU curated, TRRUST; PMID 12750290, 23485603
- IHH (Indian hedgehog signaling molecule): GEREDB; PMID 18682398
- LRP5 (LDL receptor related protein 5): ExTRI, NTNU curated; PMID 21514273
- NKX3-1 (NK3 homeobox 1): TRRUST; PMID 22848398
- NOTCH1 (notch receptor 1): ExTRI, NTNU curated; PMID 19103190
- SOD1 (superoxide dismutase 1): TRRUST; PMID 22824755
- SPP1 (secreted phosphoprotein 1): TFactS; PMID 20965237, 21276840, 21467818
- WNT10B (Wnt family member 10B): ExTRI, NTNU curated; PMID 21514273
- WNT3A (Wnt family member 3A): ExTRI, NTNU curated; PMID 21514273
- WNT7B (Wnt family member 7B): ExTRI, NTNU curated; PMID 21514273

Repressed targets (22):
- ALPL (alkaline phosphatase, biomineralization associated): NTNU curated; PMID 15383550
- AMELX (amelogenin X-linked): ExTRI, GEREDB, NTNU curated, TFactS; PMID 10859305
- ATOH7 (atonal bHLH transcription factor 7): GEREDB; PMID 20394734
- BCL2 (BCL2 apoptosis regulator): TRRUST; PMID 21730974
- BGLAP (bone gamma-carboxyglutamate protein): ExTRI, NTNU curated, TRRUST; PMID 10569470, 12145306, 15131132, 15456894, 7877617, 9256341, 9265625, 9368026, 9819228
- CALD1 (caldesmon 1): GEREDB, NTNU curated; PMID 17030628
- CDH2 (cadherin 2): TRRUST; PMID 21730974
- COL1A1 (collagen type I alpha 1 chain): GEREDB; PMID 8663211
- COL2A1 (collagen type II alpha 1 chain): GEREDB; PMID 10767084
- DKK1 (dickkopf Wnt signaling pathway inhibitor 1): ExTRI, GEREDB, NTNU curated, Pavlidis2021; PMID 15841209, 18487199, 25545010
- DLX2 (distal-less homeobox 2): ExTRI, GEREDB, NTNU curated; PMID 11763998
- DLX5 (distal-less homeobox 5): GEREDB; PMID 15383550
- DSPP (dentin sialophosphoprotein): ExTRI, NTNU curated, TFactS; PMID 20843790
- MYOD1 (myogenic differentiation 1): GEREDB; PMID 8668339, 9209384
- PITX2 (paired like homeodomain 2): GEREDB; PMID 11763998
- POU4F2 (POU class 4 homeobox 2): GEREDB; PMID 20394734
- RUNX2 (RUNX family transcription factor 2): ExTRI, GEREDB, NTNU curated, Pavlidis2021; PMID 11683913, 15383550, 16115867, 17060321
- SIX3 (SIX homeobox 3): ExTRI, NTNU curated; PMID 11554737
- SOST (sclerostin): ExTRI, NTNU curated; PMID 21890009
- SOX2 (SRY-box transcription factor 2): ExTRI, NTNU curated; PMID 16118513
- TAGLN (transgelin): ExTRI, GEREDB, NTNU curated; PMID 17030628
- WDR5 (WD repeat domain 5): GEREDB; PMID 20440096

Targets with no sign in the literature, counted as activated by default (13):
- ABCG2 (ATP binding cassette subfamily G member 2 (JR blood group)): ExTRI, NTNU curated, TRRUST; PMID 21465479
- BMP4 (bone morphogenetic protein 4): ExTRI, NTNU curated; PMID 12944425
- CCND1 (cyclin D1): GEREDB; PMID 18786927, 20394734
- EFNA5 (ephrin A5): ExTRI, NTNU curated; PMID 23425387
- EPHA7 (EPH receptor A7): ExTRI, NTNU curated; PMID 23425387
- GPNMB (glycoprotein nmb): NTNU curated; PMID 21503878
- LAMA3 (laminin subunit alpha 3): GEREDB; PMID 15499554
- MSX1 (msh homeobox 1): GEREDB; PMID 9846382
- SP7 (Sp7 transcription factor): NTNU curated; PMID 18703512
- TGFB2 (transforming growth factor beta 2): GEREDB; PMID 16513791
- TGFB3 (transforming growth factor beta 3): GEREDB; PMID 16513791
- WNT2 (Wnt family member 2): ExTRI; PMID 21514273
- WNT7A (Wnt family member 7A): ExTRI, GEREDB; PMID 15591538, 15841209, 21514273

Transcription factor: MSX2 (msh homeobox 2)
